Ortholog: LuxR family transcriptional regulator, quorum-sensing system regulator CinR
KEGG ortholog K20252
Symbol: cinR

## Pathways
Quorum sensing (map02024)

## Functional classification
KEGG Orthology (KO) > Brite Hierarchies > Protein families: genetic information processing > Transcription factors
Transcription factors > Prokaryotic type > Helix-turn-helix > LuxR family

## Cross-references
COG: COG2771

## References
Lithgow JK et al. The regulatory locus cinRI in Rhizobium leguminosarum controls a network of quorum-sensing loci. Mol Microbiol 37:81-97 (2000) doi:10.1046/j.1365-2958.2000.01960.x
